# AT5G24010
Organism: Arabidopsis thaliana

Ligands in cell-cell communication lists:
- ANX1 (Receptor-like protein kinase ANXUR1): listed by PlantPhoneDB; from orthologs
- ANX2 (Receptor-like protein kinase ANXUR2): listed by PlantPhoneDB; from orthologs
- AT1G23410: listed by PlantPhoneDB; from orthologs
- AT1G24140: listed by PlantPhoneDB; from orthologs
- AT1G59970: listed by PlantPhoneDB; from orthologs
- AT2G21480: listed by PlantPhoneDB; from orthologs
- AT2G23200: listed by PlantPhoneDB; from orthologs
- AT2G36170: listed by PlantPhoneDB; from orthologs
- AT2G39360: listed by PlantPhoneDB; from orthologs
- AT4G39110: listed by PlantPhoneDB; from orthologs
- AT5G38990: listed by PlantPhoneDB; from orthologs
- AT5G39000: listed by PlantPhoneDB; from orthologs
- AT5G39020: listed by PlantPhoneDB; from orthologs
- AT5G39030: listed by PlantPhoneDB; from orthologs
- AT5G61350: listed by PlantPhoneDB; from orthologs
- ATMPK13: listed by PlantPhoneDB; from orthologs
- FER (Receptor-like protein kinase FERONIA): listed by PlantPhoneDB; from orthologs
- HERK1 (Receptor-like protein kinase HERK 1): listed by PlantPhoneDB; from orthologs
- HERK2: listed by PlantPhoneDB; from orthologs
- HSP81-2: listed by PlantPhoneDB; from orthologs
- HSP81-3: listed by PlantPhoneDB; from orthologs
- HSP90.1: listed by PlantPhoneDB; from orthologs
- Hsp81.4: listed by PlantPhoneDB; from orthologs
- MMP: listed by PlantPhoneDB; from orthologs
- MPK1 (Mitogen-activated protein kinase 1): listed by PlantPhoneDB; from orthologs
- MPK10 (Mitogen-activated protein kinase 10): listed by PlantPhoneDB; from orthologs
- MPK11 (Mitogen-activated protein kinase 11): listed by PlantPhoneDB; from orthologs
- MPK12 (Mitogen-activated protein kinase 12): listed by PlantPhoneDB; from orthologs
- MPK14 (Mitogen-activated protein kinase 14): listed by PlantPhoneDB; from orthologs
- MPK2 (Mitogen-activated protein kinase 2): listed by PlantPhoneDB; from orthologs
- MPK3 (Mitogen-activated protein kinase 3): listed by PlantPhoneDB; from orthologs
- MPK4 (Mitogen-activated protein kinase 4): listed by PlantPhoneDB; from orthologs
- MPK5 (Mitogen-activated protein kinase 5): listed by PlantPhoneDB; from orthologs
- MPK6 (Mitogen-activated protein kinase 6): listed by PlantPhoneDB; from orthologs
- MPK7 (Mitogen-activated protein kinase 7): listed by PlantPhoneDB; from orthologs
- PAP3 (Purple acid phosphatase 3): listed by PlantPhoneDB; from IntAct
- THE1 (Receptor-like protein kinase THESEUS 1): listed by PlantPhoneDB; from orthologs
- UBQ1: listed by PlantPhoneDB; from orthologs
- UBQ10 (Polyubiquitin 10): listed by PlantPhoneDB; from orthologs
- UBQ11 (Polyubiquitin 11): listed by PlantPhoneDB; from orthologs
- UBQ14 (Polyubiquitin 14): listed by PlantPhoneDB; from orthologs
- UBQ3 (Polyubiquitin 3): listed by PlantPhoneDB; from orthologs
- UBQ5: listed by PlantPhoneDB; from orthologs
- UBQ6: listed by PlantPhoneDB; from orthologs
- UBQ9 (Polyubiquitin 9): listed by PlantPhoneDB; from orthologs